Causal activity model. Organism: Schizosaccharomyces pombe.

1. GTPase activity, enabled by ypt3 [evidence: GO_REF:0000002]
   occurs in: prospore membrane [PMID 27630265]
   part of: exocytosis (part of ascospore-type prospore membrane formation) [PMID 27630265]
   directly positively regulates (+) step 5 (spo13 guanyl-nucleotide exchange factor activity) [evidence: GO_REF:0000002]; step 13 (sec2 guanyl-nucleotide exchange factor activity) [evidence: GO_REF:0000002]
2. activity of dms1 [no data found: GO_REF:0000015]
   occurs in: meiotic spindle pole body [PMID 29259000]
   part of: meiotic spindle organization [PMID 29259000]
   is causally upstream of, positive effect (+) step 3 (spo15 protein binding) [no data found: GO_REF:0000015]
   is constitutively upstream of step 3 (spo15 protein binding) [no data found: GO_REF:0000015]
3. protein binding, enabled by spo15 [physical interaction: PMID 18367542]
   occurs in: meiotic spindle pole body [PMID 10639340, PMID 22438582]
   part of: ascospore-type prospore-specific spindle pole body remodeling [PMID 10639340]
   is constitutively upstream of step 4 (spo2 protein binding) [physical interaction: PMID 18367542]
4. protein binding, enabled by spo2 [physical interaction: PMID 18367542]
   occurs in: meiotic spindle pole body [PMID 18367542]
   part of: ascospore-type prospore-specific spindle pole body remodeling [PMID 18367542]
   is constitutively upstream of step 5 (spo13 guanyl-nucleotide exchange factor activity) [physical interaction: PMID 18367542]
5. guanyl-nucleotide exchange factor activity, enabled by spo13 [direct assay, genetic interaction: PMID 20130084]
   occurs in: meiotic spindle pole body [PMID 18367542, PMID 20130084, PMID 27630265]
   part of: ascospore-type prospore-specific spindle pole body remodeling [PMID 18367542]
   directly positively regulates (+) step 14 (ypt2 GTPase activity) [direct assay, genetic interaction: PMID 20130084]
6. guanyl-nucleotide exchange factor activity, enabled by spo7 [evidence: GO_REF:0000002]
   occurs in: meiotic spindle pole body [PMID 21775631]
   part of: ascospore-type prospore-specific spindle pole body remodeling [PMID 21775631]
   is causally upstream of, positive effect (+) step 15 (exocyst phosphatidylinositol-4,5-bisphosphate binding); step 7 (meu14 lipid binding) [evidence: GO_REF:0000002]
7. lipid binding, enabled by meu14 [biological aspect of ancestor: GO_REF:0000033]
   occurs in: prospore membrane leading edge [PMID 12759375]
   part of: lipid droplet localization to prospore membrane leading edge [PMID 28011631]
8. GTPase activator activity, enabled by npg1 [sequence similarity: GO_REF:0000024]
   occurs in: prospore membrane spindle pole body attachment site [PMID 25146394]
   part of: ascospore-type prospore membrane formation [PMID 25146394]
   is causally upstream of, positive effect (+) step 9 (spo3 activity) [sequence similarity: GO_REF:0000024]
   is constitutively upstream of step 16 (SNARE complex fusogenic activity) [sequence similarity: GO_REF:0000024]
9. activity of spo3 [no data found: GO_REF:0000015]
   occurs in: prospore membrane leading edge [PMID 11739793]
   part of: ascospore-type prospore membrane formation [PMID 11739793, PMID 18550796]
   is causally upstream of, positive effect (+) step 16 (SNARE complex fusogenic activity) [experimental: PMID 11739793]
10. metalloendopeptidase activity, enabled by mde10 [biological aspect of ancestor, evidence: GO_REF:0000002, GO_REF:0000033]
   occurs in: ascospore wall [PMID 10759889, PMID 14871934]
   part of: ascospore wall assembly [PMID 14871934]
   is constitutively upstream of step 24 (isp3 structural constituent of ascospore wall) [author statement supported by traceable reference: PMID 33375328]
11. guanyl-nucleotide exchange factor activity, enabled by spo14 [author statement supported by traceable reference, evidence: GO_REF:0000002, PMID 16272747]
   occurs in: endoplasmic reticulum membrane [PMID 12631727]
   part of: vesicle budding from membrane (part of endoplasmic reticulum to Golgi vesicle-mediated transport (part of ascospore-type prospore membrane formation)) [GO_REF:0000033]
   directly positively regulates (+) step 12 (sar1 GTPase activity) [author statement supported by traceable reference, evidence: GO_REF:0000002, PMID 16272747]
12. GTPase activity, enabled by sar1 [evidence: GO_REF:0000116]
   part of: vesicle budding from membrane (part of endoplasmic reticulum to Golgi vesicle-mediated transport (part of ascospore-type prospore membrane formation)) [GO_REF:0000024]
   is causally upstream of, positive effect (+) step 13 (sec2 guanyl-nucleotide exchange factor activity) [evidence: GO_REF:0000116]
13. guanyl-nucleotide exchange factor activity, enabled by sec2 [physical interaction: PMID 27630265]
   occurs in: prospore membrane [PMID 27630265]
   part of: exocytosis (part of ascospore-type prospore membrane formation) [GO_REF:0000024]
   directly positively regulates (+) step 14 (ypt2 GTPase activity) [physical interaction: PMID 27630265]
14. GTPase activity, enabled by ypt2 [direct assay: PMID 20130084]
   occurs in: prospore membrane [PMID 27630265]
   part of: exocytosis (part of ascospore-type prospore membrane formation) [PMID 8298192]
   is constitutively upstream of step 15 (exocyst phosphatidylinositol-4,5-bisphosphate binding) [direct assay: PMID 20130084]
15. phosphatidylinositol-4,5-bisphosphate binding, enabled by exocyst (made of exo70, exo8, sec10, sec15, sec3, sec5, sec6, sec8)
   occurs in: prospore membrane [GO_REF:0000111]
   part of: exocytosis (part of ascospore-type prospore membrane formation) [GO_REF:0000111]
   is constitutively upstream of step 16 (SNARE complex fusogenic activity)
16. fusogenic activity, enabled by SNARE complex (made of psy1, sec9, syb1) [match to sequence model: GO_REF:0000024]
   occurs in: prospore membrane [PMID 21832151]
   part of: vesicle fusion (part of Golgi to plasma membrane transport (part of ascospore-type prospore membrane formation)) [GO_REF:0000111]
   is constitutively upstream of step 18 (bgs2 1,3-beta-D-glucan synthase activity) [match to sequence model: GO_REF:0000024]; step 17 (gas4 1,3-beta-glucanosyltransferase activity) [match to sequence model: GO_REF:0000024]
17. 1,3-beta-glucanosyltransferase activity, enabled by gas4 [direct assay, genetic interaction: PMID 21124977]
   occurs in: prospore membrane [PMID 18410286]
   part of: ascospore wall beta-glucan biosynthetic process [PMID 18410286]
   is constitutively upstream of step 20 (mok12 alpha-1,3-glucan synthase activity) [direct assay, genetic interaction: PMID 21124977]; step 19 (mok13 alpha-1,3-glucan synthase activity) [direct assay, genetic interaction: PMID 21124977]
18. 1,3-beta-D-glucan synthase activity, enabled by bgs2 [mutant phenotype: PMID 11069657]
   occurs in: prospore membrane [PMID 10922478, PMID 11069657]
   part of: ascospore wall (1->3)-beta-D-glucan biosynthetic process [PMID 10922478, PMID 11069657]
   is constitutively upstream of step 20 (mok12 alpha-1,3-glucan synthase activity) [mutant phenotype: PMID 11069657]; step 19 (mok13 alpha-1,3-glucan synthase activity) [mutant phenotype: PMID 11069657]
19. alpha-1,3-glucan synthase activity, enabled by mok13 [mutant phenotype: PMID 16420355]
   occurs in: prospore membrane [PMID 16420355]
   part of: ascospore wall biogenesis [PMID 16420355]
   is constitutively upstream of step 21 (mok14 alpha-1,4-glucan glucosyltransferase (NDP-glucose donor) activity) [mutant phenotype: PMID 16420355]
20. alpha-1,3-glucan synthase activity, enabled by mok12 [mutant phenotype: PMID 16420355]
   occurs in: prospore membrane [PMID 16420355]
   part of: ascospore wall biogenesis [PMID 16420355]
   is constitutively upstream of step 21 (mok14 alpha-1,4-glucan glucosyltransferase (NDP-glucose donor) activity) [mutant phenotype: PMID 16420355]
21. alpha-1,4-glucan glucosyltransferase (NDP-glucose donor) activity, enabled by mok14 [mutant phenotype: PMID 16420355]
   occurs in: ascospore wall [PMID 16420355]
   part of: ascospore wall biogenesis [PMID 16420355]
   is constitutively upstream of step 23 (chs1 chitin synthase activity) [mutant phenotype: PMID 16420355]; step 22 (cda1 chitin deacetylase activity) [mutant phenotype: PMID 16420355]
22. chitin deacetylase activity, enabled by cda1 [author statement without traceable support: GO_REF:0000051]
   occurs in: ascospore-type prospore [GO_REF:0000044]
   part of: ascospore wall assembly [PMID 15862318]
   is constitutively upstream of step 24 (isp3 structural constituent of ascospore wall) [author statement without traceable support: GO_REF:0000051]
23. chitin synthase activity, enabled by chs1 [mutant phenotype: PMID 10632879]
   occurs in: plasma membrane [GO_REF:0000033]
   part of: ascospore wall assembly [PMID 10632879, PMID 15277753]
   is constitutively upstream of step 24 (isp3 structural constituent of ascospore wall) [mutant phenotype: PMID 10632879]
24. structural constituent of ascospore wall, enabled by isp3 [direct assay: PMID 24623719]
   occurs in: Isp3 layer of spore wall [PMID 24623719, PMID 33375328, PMID 40452482]
   part of: ascospore wall assembly [PMID 24623719, PMID 28011631]
   is constitutively upstream of step 26 (agn2 glucan endo-1,3-alpha-glucosidase activity) [direct assay: PMID 24623719]; step 25 (eng2 glucan endo-1,3-beta-D-glucosidase activity) [direct assay: PMID 24623719]
25. glucan endo-1,3-beta-D-glucosidase activity, enabled by eng2 [direct assay: PMID 19542306]
   occurs in: ascus epiplasm [PMID 19542306]
   part of: ascospore release from ascus [PMID 19542306]
26. glucan endo-1,3-alpha-glucosidase activity, enabled by agn2 [direct assay: PMID 17315266]
   occurs in: ascus epiplasm [PMID 19542306]
   part of: ascospore release from ascus [PMID 15194814, PMID 17315266, PMID 19542306]

Gene products: agn2, bgs2, cda1, chs1, dms1, eng2, exo70, exo8, gas4, isp3, mde10, meu14, mok12, mok13, mok14, npg1, psy1, sar1, sec10, sec15, sec2, sec3, sec5, sec6, sec8, sec9, spo13, spo14, spo15, spo2, spo3, spo7, syb1, ypt2, ypt3

Model: ascospore-type prospore membrane formation (GO:0032120) ascospore wall biogenesis (GO:0070591) (partial)